EC 2.4.1.163: beta-galactosyl-N-acetylglucosaminylgalactosylglucosyl-ceramide beta-1,3-acetylglucosaminyltransferase (BRENDA)
Reaction: UDP-N-acetyl-D-glucosamine + beta-D-galactosyl-(1->4)-N-acetyl-beta-D-glucosaminyl-(1->3)-beta-D-galactosyl-(1->4)-beta-D-glucosyl-(1<->1)-ceramide = UDP + N-acetyl-D-glucosaminyl-(1->3)-beta-D-galactosyl-(1->4)-N-acetyl-beta-D-glucosaminyl-(1->3)-beta-D-galactosyl-(1->4)-beta-D-glucosyl-(1<->1)-ceramide
Class: Transferases > Glycosyltransferases > Hexosyltransferases
Synonyms: acetylglucosaminyltransferase, uridine diphosphoacetylglucosamine-acetyllactosaminide beta1-->3-, beta1,3-N-acetylglucosaminyltransferase-7, beta3Gn-T7, poly-N-acetyllactosamine extension enzyme, uridine diphosphoacetylglucosamine-acetyllactosaminide beta1-->3-acetylglucosaminyltransferase